pyrene
Rattus norvegicus, Comparative Toxicogenomics Database, MeSH C030984

Pyrene results in increased expression of mRNA:
- Cyp1a1, Cyp1a2, Cyp2b1, Cyp2b2, Cyp3a23-3a1 (PMID 30240548)
- Casp3 (PMID 19815060)

Pyrene results in increased activity of protein:
- Casp3, Casp7 (PMID 31368503)
- Cyp1a1, Nqo1 (PMID 16906435)

Pyrene results in decreased expression of protein:
- Cd63, Cd81 (PMID 31368503)
- Gjb1 (PMID 25268939)

Pyrene affects the expression of mRNA:
- Cyp2c11, Cyp2c6 (PMID 30240548)

Pyrene results in decreased expression of mRNA:
- Cyp2e1, Nr1i3 (PMID 30240548)

Pyrene results in increased expression of protein:
- Pdcd6ip, Tsg101 (PMID 31368503)

Pyrene binds to protein:
- Ahr (PMID 3024361)

Pyrene results in increased mutagenesis of:
- Piga (PMID 22923490)

Interactions in context:
- pyrene binds to and results in increased activity of AHR protein (PMID 12850102)
- pyrene inhibits the reaction [Tetrachlorodibenzodioxin binds to AHR protein] (PMID 3024361)

Effects on cell and tissue processes:
- pyrene results in increased bilirubin transport, in Serum (PMID 30240548)
- [pyrene results in increased bilirubin transport] which results in increased abundance of Bilirubin, in Serum (PMID 30240548)
- pyrene results in decreased creatinine metabolic process, in Serum (PMID 30240548)
- [pyrene results in decreased creatinine metabolic process] which results in increased abundance of Creatinine, in Serum (PMID 30240548)
- pyrene results in decreased gap junction channel activity, in Liver, Epithelial Cells, Cell Line (PMID 26023933)
- Resveratrol inhibits the reaction [pyrene results in decreased gap junction channel activity], in Liver, Epithelial Cells, Cell Line (PMID 26023933)
- tricyclodecane-9-yl-xanthogenate inhibits the reaction [pyrene results in decreased gap junction channel activity], in Liver, Epithelial Cells, Cell Line (PMID 26023933)
- pyrene results in increased glutathione metabolic process, in Liver (PMID 30240548)
- [pyrene results in increased glutathione metabolic process] which results in decreased abundance of Glutathione, in Liver (PMID 30240548)
- ethyl (5-(diethylglycyl)-10,11-dihydro-5H-dibenzo(b,f)azepin-3-yl)carbamate inhibits the reaction [pyrene results in increased positive regulation of apoptotic process], in Hepatocytes (PMID 31368503)
- pyrene results in increased positive regulation of apoptotic process, in Hepatocytes (PMID 31368503)
- pyrene results in increased positive regulation of cysteine-type endopeptidase activity involved in apoptotic process, in Hepatocytes (PMID 31368503)
- ethyl (5-(diethylglycyl)-10,11-dihydro-5H-dibenzo(b,f)azepin-3-yl)carbamate inhibits the reaction [pyrene results in increased positive regulation of exosomal secretion], in Hepatocytes (PMID 31368503)
- pyrene results in increased positive regulation of exosomal secretion, in Hepatocytes (PMID 31368503)
- pyrene results in increased positive regulation of leukocyte proliferation, in Blood (PMID 30240548)
- pyrene results in increased positive regulation of organ growth, in Liver (PMID 30240548)
- pyrene results in increased positive regulation of organ growth, in Kidney (PMID 30240548)
- pyrene results in decreased urate metabolic process, in Serum (PMID 30240548)
- [pyrene results in decreased urate metabolic process] which results in increased abundance of Urea, in Serum (PMID 30240548)
- pyrene affects vesicle-mediated cholesterol transport, in Hepatocytes (PMID 31368503)
